D-allose degradation (MetaCyc pathway; reactions matched in BKMS-react)

-  (EC 5.1.3): D-Allulose 6-phosphate <=> beta-D-Fructose 6-phosphate
   note: natural substrates
   ids: KEGG R09031; MetaCyc RXN0-304
- allose kinase (EC 2.7.1.55) [Escherichia coli K-12 alsK]: D-allopyranose + ATP = aldehydo-D-allose 6-phosphate + ADP + H+
   note: natural substrates
   ids: MetaCyc ALLOSE-KINASE-RXN
-  (EC 5.3.1): aldehydo-D-allose 6-phosphate = D-psicose 6-phosphate
   note: natural substrates
   ids: MetaCyc RXN0-303
Gene names in square brackets are Swiss-Prot proteins with that EC number.